Regulon: RbsR regulon
Organism: Bacillus clausii KSM-K16
Source: RegPrecise 3
Regulator type: Transcription factor
Regulation mode: repressor
Size: 6 genes in 1 operons
Method: comparative genomics reconstruction; positions are relative to the first gene's start codon
Biological process: Ribose utilization
Effector: Ribose
Regulator family: LacI
Regulator locus tag: ABC3549
Regulog: RbsR - Bacillales

Regulated operons:
Operon rbsR-rbsK-rbsD-rbsA-rbsC-rbsB
  Site: ATCTGTAACCGGTTACATGT at -35 (score 6.4)
  rbsR (ABC3549): Transcriptional repressor of ribose utilization, LacI family
  rbsK (ABC3548): Ribokinase (EC 2.7.1.15)
  rbsD (ABC3547): D-ribose pyranase (D-ribose mutarotase) (EC 5.5.1.n1)
  rbsA (ABC3546): Ribose ABC transport system, ATP-binding protein RbsA (TC 3.A.1.2.1)
  rbsC (ABC3545): Ribose ABC transport system, permease protein RbsC (TC 3.A.1.2.1)
  rbsB (ABC3544): Ribose ABC transport system, periplasmic ribose-binding protein RbsB (TC 3.A.1.2.1)
